MNXR177083: RXN-8119.c

Reaction: a proteinogenic amino acid (MNXM1075) + 4-(hydroxymethyl)-2-furancarboxaldehyde phosphate (MNXM9823) = 2-Oxo-carboxylates (MNXM481104) + [5-(aminomethyl)-3-furyl]methyl phosphate (MNXM9857)
Not balanced or not checked.
Compounds:
- a proteinogenic amino acid (MNXM1075; metacycM:Amino-Acids-20), C2H4NO2*, charge 0, SMILES [*][C@H]([NH3+])C(=O)[O-]
- 4-(hydroxymethyl)-2-furancarboxaldehyde phosphate (MNXM9823; chebi:83407), C6H5O6P, charge -2, SMILES O=CC1=CC(COP(=O)([O-])[O-])=CO1
- 2-Oxo-carboxylates (MNXM481104; seedM:cpd21904), C2O3*, charge -1, SMILES [*]C(=O)C(=O)[O-]
- [5-(aminomethyl)-3-furyl]methyl phosphate (MNXM9857; chebi:83431), C6H9NO5P, charge -1, SMILES [NH3+]CC1=CC(COP(=O)([O-])[O-])=CO1

The same reaction in each source database:
- ModelSEED rxn24630 (RXN-8119.c): Amino-Acids-20 + 2-furaldehyde phosphate = 2-Oxo-carboxylates + 2-methylamine-furan phosphate
